Left side:
- a 5'-end CoA-ribonucleoside in mRNA: GENERIC:17276; reactive part a 5'-CoA-ribonucleoside residue (CHEBI:172371)
- H2O [water]: CHEBI:15377; formula H2O, charge 0; SMILES O
Right side:
- 3'-dephospho-CoA [3'-dephospho-CoA(2−)]: CHEBI:57328; formula C21H33N7O13P2S, charge -2; SMILES CC(C)(COP(=O)([O-])OP(=O)([O-])OC[C@H]1O[C@@H](n2cnc3c(N)ncnc32)[C@H](O)[C@@H]1O)[C@@H](O)C(=O)NCCC(=O)NCCS
- a 5'-end phospho-ribonucleoside in mRNA: GENERIC:15692; reactive part 5'-end ribonucleotide residue (CHEBI:138282)
- H(+) [hydron]: CHEBI:15378; formula H, charge 1; SMILES [H+]
Reaction SMILES (left to right): *O[C@H]1[C@@H](O)[C@H](*)O[C@@H]1COP(=O)([O-])O[C@H]1[C@@H](O)[C@H](N2C=NC3=C2N=CN=C3N)O[C@@H]1COP(=O)([O-])OP(=O)([O-])OCC(C)(C)[C@@H](O)C(=O)NCCC(=O)NCCS.[H]O[H]>>CC(C)(COP(=O)([O-])OP(=O)([O-])OC[C@H]1O[C@@H](N2C=NC3=C2N=CN=C3N)[C@H](O)[C@@H]1O)[C@@H](O)C(=O)NCCC(=O)NCCS.*O[C@H]1[C@@H](O)[C@H](*)O[C@@H]1COP(=O)([O-])[O-].[H+]
Status: approved, chemically balanced.

Enzymes curated in Swiss-Prot (5 proteins, 5 organisms):
- Bos taurus (Bovine): DXO, Decapping and exoribonuclease protein (Q5E9Y5; physiological direction left-to-right; by similarity)
- Homo sapiens (Human): DXO, Decapping and exoribonuclease protein (O77932; physiological direction left-to-right; by similarity)
- Mus musculus (Mouse): Dxo, Decapping and exoribonuclease protein (O70348; physiological direction left-to-right; curator inference; PMID:32374864, PMID:32432673)
- Rattus norvegicus (Rat): Dxo, Decapping and exoribonuclease protein (Q6MG77; physiological direction left-to-right; by similarity)
- Xenopus laevis (African clawed frog): dxo, Decapping and exoribonuclease protein (Q5HZT0; physiological direction left-to-right; by similarity)

Literature: PMID:32432673, PMID:32374864

These participants make up RHEA:67496: a 5'-end CoA-ribonucleoside in mRNA + H2O = 3'-dephospho-CoA + a 5'-end phospho-ribonucleoside in mRNA + H(+)
